Possible Homo sapiens genes, matched automatically to the figure's text: TH

Caption: Organization of the hyu genes (A) and predicted salvage and dissimilation pathway of 5-substituted benzyl and indolylmethyl hydantoins (B) in M. liquefaciens AJ 3912. (A) The genes and their transcriptional orientation are symbolized by arrows. Encoded proteins are the hydantoin transporter (hyuP), hydantoin racemase (hyuA), hydantoinase (hyuH), and N-carbamoylase (hyuC). (B) The predicted functions of proteins encoded by hyu genes and their roles in the dissimilation pathway of 5-substituted hydantoins in M. liquefaciens AJ 3912 are illustrated. The metabolic pathways may accept a wide range of 5-substituents, but the specificities of the transporter for benzyl and indolyl groups are illustrated, leading to the synthesis of l-phenylalanine and l-tryptophan.
Paper: The Hydantoin Transport Protein from Microbacterium liquefaciens. Shun'ichi Suzuki, et al. J Bacteriol. 2006 May;188(9):3329-3336. PMC1447452, F1
Pathway figure: Organization of the hyu genes (A) and predicted salvage and dissimilation pathway of 5-substituted benzyl and indolylmethyl hydantoins (B) in M
